Operon: gmk
Organism: Escherichia coli K-12 MG1655
Source: RegulonDB 14.5
Location: 3821428-3822051, forward strand
Promoter sequences: the transcription start is the capital letter

Genes in order:
1. gmk (b3648): guanylate kinase

Transcription units:
- gmk, from promoter gmkp (sigma70), start -40 from gmk, sequence tgcgcaaaaagtgtgagcaagggctacgtcacatggccgcgccgtgtataataagctcgtAtgtaggctttatttcgctaa. Weak evidence.
